A KEGG ortholog group

## Reactions catalysed
  Long-chain aldehyde <=> Alkane + CO (R09466)

## Pathways
  Cutin, suberine and wax biosynthesis (map00073)
  Biosynthesis of secondary metabolites (map01110)

## Functional classification
  Enzymes > 4. Lyases > 4.1  Carbon-carbon lyases > 4.1.99  Other carbon-carbon lyases > 4.1.99.5  aldehyde oxygenase (deformylating)

Name of this ortholog: aldehyde decarbonylase
KEGG ortholog K15404
Symbol: CER1
EC: 4.1.99.5

## Genes in model organisms
  Arabidopsis thaliana (thale cress): AT1G02190, CER1, AT2G37700, CER3
  Oryza sativa japonica (Japanese rice): 4328496, 4330012, 4331117, 4336381, 4341702, 4347115, 4348869

## Cross-references
  GO: 0071771

## References
  Aarts MG et al. Molecular characterization of the CER1 gene of arabidopsis involved in epicuticular wax biosynthesis and pollen fertility. Plant Cell 7:2115-27 (1995) PMID:8718622
